SIRT6 IN DNA REPAIR, METABOLISM, AND AGEING
SIRT6 IN DNA REPAIR, METABOLISM, AND AGEING. David B. Lombard, et al. J Intern Med. ;263(2):128-141. PMC2486832, Figure 3

For details see text.
